Purine salvage pathway
One-Carbon Metabolism and Midbrain Dopaminergic Cells in Lesch-Nyhan Disease. Shaima Alsuwaidi, et al. Mol Syndromol. 2025 Nov 7;NA(NA). PMC12707950, F1

The purine salvage pathway. Inosine is metabolized to hypoxanthine by PNP then to xanthine by XDH, while guanine is metabolized to xanthine directly by GDA. Xanthine is then further metabolized to uric acid by XDH. Instead of being degraded, guanine and hypoxanthine can associate with HPRT to make IMP or GMP with phosphoribosylphosphate (PRPP). Metabolites: adenosine monophosphate (AMP); guanosine monophosphate (GMP); and inosine monophosphate (IMP). Enzymes: 5′-nucleotidase (5’n; EC 3.1.3.5); adenosine deaminase (ADA; EC 3.5.4.4); adenosine kinase (ADK; EC 2.7.1.20); adenylosuccinate lyase (ADSL; EC 4.3.2.2); adenylosuccinate synthase (ADSS; EC 6.3.4.4); AMP deaminase (AMPD; EC 3.5.4.6); adenine phosphoribosyl transferase (APRT; EC 2.4.2.7); guanine deaminase (GDA; EC 3.5.4.3); GMP reductase (GMPR; EC 1.7.1.7); GMP synthase (GMPS; EC 6.3.5.2); hypoxanthine-guanine phosphoribosyltransferase (HPRT); inosine kinase (IK; EC 2.7.1.73); IMP dehydrogenase (IMPDH; EC 1.1.1.205); purine nucleoside phosphorylase (PNP; EC 2.4.2.1); and xanthine dehydrogenase (XDH; EC 1.17.1.4)

Possible Homo sapiens genes, matched automatically to the figure's text: GMPS, GMPR, ADSL, PNP, GDA, XDH, ADA
